Candidate Homo sapiens genes, from OCR of the figure and alias matching: JAK2, TYK2, STAT4, IL23R, APC

Caption: IL-23/IL-23R axis orchestrates innate and adaptive immune responses in the inflamed gut mucosa. Figure Legend: this figure depicts the complex immunological network modulated by IL-23 in the intestinal mucosa, highlighting its effects on both innate and adaptive immune compartments in the context of inflammatory bowel disease (IBD). Upon microbial recognition through Toll-like receptors (TLRs), antigen-presenting cells (APCs), such as dendritic cells and macrophages, secrete IL-23. The cytokine binds to the IL-23 receptor complex, composed of IL-23R and IL-12Rβ1, which is expressed on a variety of immune cells including Th17 cells, γδ T cells, innate lymphoid cells (ILC3), and neutrophils. Ligand-receptor binding activates the JAK2/TYK2-STAT3/STAT4 signaling cascade, resulting in the transcription of effector cytokines and inflammatory mediators. Th17 cells respond to IL-23 by producing IL-22 and IFN-γ, and notably granulocyte-macrophage colony-stimulating factor (GM-CSF), which promotes extramedullary hematopoiesis, eosinophil activation, and the recruitment of granulocyte-monocyte progenitors in the colon, contributing to mucosal inflammation. ILC3 and γδ T cells also respond to IL-23 by secreting IL-17 and IL-22, reinforcing barrier immunity and sustaining inflammation. Neutrophils, through IL-23R expression, engage in endocytic recycling processes and contribute to IL-22–mediated mucosal repair or damage, depending on the inflammatory context. Treg cells are shown to interact bidirectionally with the IL-23 axis. IL-23 exerts an inhibitory effect on Treg-mediated immunosuppression, whereas Tregs may attempt to counterbalance this activation via IL-10 and other regulatory mechanisms. The epithelial barrier is affected by IL-23-induced cytokines, particularly IL-22, which has dual roles: promoting epithelial proliferation and repair, while potentially triggering ER stress and cell death under chronic stimulation. This cellular stress contributes to the release of DNA into the cytoplasm and activation of the cGAS–STING pathway, which further amplifies type I interferon responses and intestinal inflammation. Created in https://BioRender.com (assessed on 14 April 2025). Abbreviations: Treg cells, regulatory T cells; ILC3, group 3 innate lymphoid cells; γδ T cells, gamma delta T cells; JAK2, Janus kinase 2; TYK2, tyrosine kinase 2; P, phosphorylation; STAT3, signal transducer and activator of transcription 3; STAT4, signal transducer and activator of transcription 4; p19, subunit of IL-23; P40, shared subunit of IL-12 and IL-23; IL-23R, interleukin-23 receptor; IL-12Rβ1, interleukin-12 receptor beta 1; TLR, Toll-like receptor; APC, antigen-presenting cell; IL-23, interleukin-23; Th17, T helper 17 cells; IFN-γ, interferon-gamma; ER stress, endoplasmic reticulum stress; cGAS-STING, cyclic GMP-AMP synthase–stimulator of interferon genes pathway; GM-CSF, granulocyte-macrophage colony-stimulating factor
Paper: Targeting the IL-23 Receptor Gene: A Promising Approach in Inflammatory Bowel Disease Treatment. Ploutarchos Pastras, et al. Int J Mol Sci. 2025 May;26(10). PMC12112539, F2
Pathway figure: IL-23/IL-23R axis orchestrates innate and adaptive immune responses in the inflamed gut mucosa
